HIPK subfamily
Organism: Homo sapiens
Source: scConnect, family

Members (4):
HIPK1, HIPK2, HIPK3, HIPK4